Possible Drosophila melanogaster genes, matched automatically to the figure's text: path, luc, Au

Caption: path regulates translational capacity. (A) path is required for maximum translational output in non-neuronal cells. Luciferase mRNA levels and Luciferase activity were assayed in larval body wall extracts of wild type and path mutants expressing a UAS-Rluc-Fluc bicistronic reporter transgene in epithelial cells (A58-Gal4). mRNA levels reflect ΔΔCt values for Luciferase relative to β-tubulin in larval body wall lysates (n=6). For Luciferase activity, the mean and standard deviation from 6 samples is shown. ns, not significant (>0.05P), *<0.05P, unpaired t-test with Welch's correction. Genotypes: wt, w118;UAS-RLucFluc/+; A58-Gal4/+; path, w118; UAS-RLucFluc/+; A58-Gal4, pathdg50/DF(3L)BSC773. (B) Putative pathway (left) and model (right) for Path-mediated control of translational capacity. The N-terminal intracellular domain of Path plays a critical role in growth control, perhaps by linking Path to currently unknown signaling molecules (question mark). Some evidence supports a role for TORC1 downstream of Path, but we speculate that additional pathways, possibly including eIF2 kinases, contribute to translational control by Path. Though a baseline level of translation occurs even in the absence of Path protein, Path is required for maximal translational output.
Paper: Functions of the SLC36 transporter Pathetic in growth control. Wen-Yang Lin, et al. Fly (Austin). 2015 Jul-Sep;9(3):99-106. PMC4862433, F4
Pathway figure: path regulates translational capacity
